Ribose 1-phosphate (cpd00475) in ModelSEED biochemistry

formula C5H9O8P, charge -2, mass 229.0; SMILES O=P([O-])([O-])O[C@H]1O[C@H](CO)[C@@H](O)[C@H]1O; InChIKey YXJDFQJKERBOBM-TXICZTDVSA-L

Synonyms: 1-O-phosphonato-alpha-D-ribofuranose; D-Ribose 1-phosphate; D-ribose-1-phosphate; alpha-D-Ribose 1-phosphate; alpha-D-Ribose1-phosphate; alpha-D-ribofuranose 1-phosphate; alpha-D-ribose 1-phosphate; alpha-D-ribose 1-phosphate dianion

KEGG C00620; MetaCyc RIBOSE-1P; ChEBI 57720; BiGG r1p

Formed in:
- Phosphate + Adenosine <=> Adenine + Ribose 1-phosphate (rxn01138, EC 2.4.2.1)
- Phosphate + Inosine <=> HYXN + Ribose 1-phosphate (rxn01358, EC 2.4.2.1, 2.4.2.15)
- Phosphate + Uridine <=> Uracil + Ribose 1-phosphate (rxn01366, EC 2.4.2.2, 2.4.2.3)
- H2O + ADPribose => AMP + 2 H+ + Ribose 1-phosphate (rxn01375, EC 3.6.1.21)
- Phosphate + Guanosine <=> Guanine + Ribose 1-phosphate (rxn01548, EC 2.4.2.1, 2.4.2.15)
- Phosphate + N-Ribosylnicotinamide <=> H+ + Nicotinamide + Ribose 1-phosphate (rxn01646, EC 2.4.2.1)
- Phosphate + Nicotinate D-ribonucleoside <=> H+ + Niacin + Ribose 1-phosphate (rxn01647, EC 2.4.2.1)
- Phosphate + Cytidine <=> Cytosine + Ribose 1-phosphate (rxn01648, EC 2.4.2.2)
- Phosphate + Xanthosine <=> XAN + Ribose 1-phosphate (rxn01649, EC 2.4.2.-, 2.4.2.1)
- Phosphate + N-D-Ribosylpyrimidine <=> H+ + Pyrimidine + Ribose 1-phosphate (rxn01650, EC 2.4.2.2)
- Phosphate + Nebularine <=> Purine + Ribose 1-phosphate (rxn01684, EC 2.4.2.1)
- Phosphate + Urate-3-ribonucleoside => Urate + Ribose 1-phosphate (rxn06205, EC 2.4.2.16)
- Phosphate + Deoxyguanosine => Guanine + Ribose 1-phosphate (rxn11224)
- Phosphate + Deoxyinosine => HYXN + Ribose 1-phosphate (rxn11225)
- Phosphate + Deoxycytidine => Cytosine + Ribose 1-phosphate (rxn11259)
- Phosphate + Thymidine => Thymine + Ribose 1-phosphate (rxn11260)
- Phosphate + Deoxyuridine => Uracil + Ribose 1-phosphate (rxn11285)
- Phosphate + Purine-Ribonucleosides <=> H+ + Ribose 1-phosphate + Purine-Bases (rxn20597, EC 2.4.2.1)
- Phosphate + Pyrimidine-Nucleosides <=> Ribose 1-phosphate + Pyrimidine-Bases (rxn20642, EC 2.4.2.2)
- Phosphate + a purine D-ribonucleoside <=> Ribose 1-phosphate + a purine nucleobase (rxn49306)
Consumed in:
- Ribose 1-phosphate <=> ribose-5-phosphate (rxn00778, EC 5.4.2.2, 5.4.2.7)
- Urate + Ribose 1-phosphate => Phosphate + Urate D-ribonucleotide (rxn01915, EC 2.4.2.16)
- Ribose 1-phosphate => Ribose 1,5-bisphosphate (rxn04652)
- ATP + Ribose 1-phosphate <=> ADP + H+ + Ribose 1,5-bisphosphate (rxn09221)
- HYXN + Ribose 1-phosphate => Phosphate + L-Inositol (rxn11111)
- Ribose 1-phosphate + 5-FU <=> Phosphate + 5-Fluorouridine (rxn11757, EC 2.4.2.3)
- Ribose 1-phosphate <=> alpha-D-Ribose 5-phosphate (rxn15115, EC 5.4.2.2, 5.4.2.7)
- ADP + Ribose 1-phosphate <=> AMP + H+ + Ribose 1,5-bisphosphate (rxn41476, EC 2.7.1.212)